Organism: Bos taurus (Bovine)

Member: Peroxisomal N(1)-acetyl-spermine/spermidine oxidase, gene PAOX, UniProt Q865R1, EC 1.5.3.13
  N(1)-acetylspermine + O2 + H2O = 3-acetamidopropanal + spermidine + H2O2 [RHEA:25800]
  N(1)-acetylspermidine + O2 + H2O = 3-acetamidopropanal + putrescine + H2O2 [RHEA:25812]
  N(1),N(12)-diacetylspermine + O2 + H2O = 3-acetamidopropanal + N(1)-acetylspermidine + H2O2 [RHEA:25868]
  Cofactors: FAD
  Location: Peroxisome. Cytoplasm
  Function: Flavoenzyme which catalyzes the oxidation of N(1)-acetylspermine to spermidine and is thus involved in the polyamine back-conversion. Can also oxidize N(1)-acetylspermidine to putrescine. Substrate specificity: N(1)-acetylspermine = N(1)-acetylspermidine > N(1),N(12)-diacylspermine >> spermine. Does not oxidize spermidine. Plays an important role in the regulation of polyamine intracellular concentration.
  Evidence for the pathway: by similarity

Pathway: spermine metabolism (amine and polyamine metabolism) in Bos taurus (Bovine).
